MNXR120326: reaction in the MetaNetX namespace

Reaction: L-alanine (MNXM1105732) + a holo-[SfmA non-ribosomal peptide synthase] (MNXM147420) + ATP (MNXM3) = diphosphate (MNXM11) + L-alanyl-[SfmA non-ribosomal peptide synthase] (MNXM148309) + AMP (MNXM728294)
Mass and charge balanced.
Compounds:
- L-alanine (MNXM1105732; chebi:57972), C3H7NO2, charge 0, SMILES C[C@H]([NH3+])C(=O)[O-]
- a holo-[SfmA non-ribosomal peptide synthase] (MNXM147420; metacycM:Holo-SfmA-peptidyl-carrier-protein), C14H25N3O8PS*2, charge -1, SMILES [*]N[C@@H](COP(=O)([O-])OCC(C)(C)[C@@H](O)C(=O)NCCC(=O)NCCS)C([*])=O
- ATP (MNXM3; chebi:30616), C10H12N5O13P3, charge -4, SMILES NC1=NC=NC2=C1N=CN2[C@@H]1O[C@H](COP(=O)([O-])OP(=O)([O-])OP(=O)([O-])[O-])[C@@H](O)[C@H]1O
- diphosphate (MNXM11; chebi:33019), HO7P2, charge -3, SMILES [H]OP(=O)([O-])OP(=O)([O-])[O-]
- L-alanyl-[SfmA non-ribosomal peptide synthase] (MNXM148309; metacycM:L-alanyl-SfmA), C17H31N4O9PS*2, charge 0, SMILES [*]N[C@@H](COP(=O)([O-])OCC(C)(C)[C@@H](O)C(=O)NCCC(=O)NCCSC(=O)[C@H](C)[NH3+])C([*])=O
- AMP (MNXM728294; chebi:456215), C10H12N5O7P, charge -2, SMILES NC1=NC=NC2=C1N=CN2[C@@H]1O[C@H](COP(=O)([O-])[O-])[C@@H](O)[C@H]1O
EC numbers: 6.2.1

The same reaction in each source database:
- MetaCyc RXN-16724: L-alanine + a holo-[SfmA non-ribosomal peptide synthase] + ATP => L-alanyl-[SfmA non-ribosomal peptide synthase] + AMP + diphosphate
